Pathway figure: Pharmacological Modulation of Ubiquitin-Proteasome Pathways in Oncogenic Signaling
Paper: Pharmacological Modulation of Ubiquitin-Proteasome Pathways in Oncogenic Signaling. Anmol Sharma, et al. Int J Mol Sci. 2021 Nov;22(21):11971. PMC8584958, F3
Automatic matches of the figure's words to Homo sapiens gene names (unchecked): UBB, UBC, UBA52

Caption: Illustration of ubiquitin in cancerous cells and human genome encodings, i.e., UBB and UBC encode for polyubiquitin molecules and UBA52 and RPS27A encodes for single copy of ubiquitin and ribosomal proteins subunits. Ubiquitin-proteasome pathway degrades nuclear and cytosolic proteins through an ATP- and ubiquitin-dependent process. Ubiquitin polymers are formed by covalent attachment of E1, E2, E3 which involves different enzymes having distinct cell roles that regulate cell growth and death via triggering or degrading signaling pathways. The UPP is responsible for degrading tumor suppressor components and can influence cell differentiation in cancerous cells.
